2 Cu(2+) + NADH = 2 Cu(+) + NAD(+) + H(+)
Rhea reaction RHEA:66848

Left side:
- 2 x Cu(2+) [copper(2+)]: CHEBI:29036; formula Cu, charge 2; SMILES [Cu+2]
- NADH [NADH(2−)]: CHEBI:57945; formula C21H27N7O14P2, charge -2; SMILES NC(=O)C1=CN([C@@H]2O[C@H](COP(=O)([O-])OP(=O)([O-])OC[C@H]3O[C@@H](n4cnc5c(N)ncnc54)[C@H](O)[C@@H]3O)[C@@H](O)[C@H]2O)C=CC1
Right side:
- 2 x Cu(+) [copper(1+)]: CHEBI:49552; formula Cu, charge 1; SMILES [Cu+]
- NAD(+) [NAD(1−)]: CHEBI:57540; formula C21H26N7O14P2, charge -1; SMILES NC(=O)c1ccc[n+]([C@@H]2O[C@H](COP(=O)([O-])OP(=O)([O-])OC[C@H]3O[C@@H](n4cnc5c(N)ncnc54)[C@H](O)[C@@H]3O)[C@@H](O)[C@H]2O)c1
- H(+) [hydron]: CHEBI:15378; formula H, charge 1; SMILES [H+]
Reaction SMILES (left to right): [Cu+2].[Cu+2].NC(=O)C1=CN([C@@H]2O[C@H](COP(=O)([O-])OP(=O)([O-])OC[C@H]3O[C@@H](N4C=NC5=C4N=CN=C5N)[C@H](O)[C@@H]3O)[C@@H](O)[C@H]2O)C=CC1>>[Cu+].[Cu+].NC(=O)C1=CC=C[N+]([C@@H]2O[C@H](COP(=O)([O-])OP(=O)([O-])OC[C@H]3O[C@@H](N4C=NC5=C4N=CN=C5N)[C@H](O)[C@@H]3O)[C@@H](O)[C@H]2O)=C1.[H+]
Status: approved, chemically balanced.
Gene Ontology function: GO:0008823 cupric reductase (NADH) activity
Cross-references: EcoCyc R170-RXN; MetaCyc R170-RXN

Enzymes curated in Swiss-Prot (1 proteins, 1 organisms):
- Escherichia coli (strain K12): ndh, Type II NADH:quinone oxidoreductase (P00393; physiological direction left-to-right; experimental; PMID:10510271)

Literature: PMID:21390523, PMID:10510271
